Organism: Haemophilus influenzae (strain ATCC 51907 / DSM 11121 / KW20 / Rd)

Sub-pathway: D-alanine from L-alanine
Step 1 of 1: Alanine racemase, gene alr (HI_1575), UniProt P45257, EC 5.1.1.1
  L-alanine = D-alanine [RHEA:20249]
  Cofactors: pyridoxal 5'-phosphate
  Function: Catalyzes the interconversion of L-alanine and D-alanine. May also act on other amino acids.
  Evidence for the pathway: by sequence model

Pathway: D-alanine biosynthesis (amino-acid biosynthesis) in Haemophilus influenzae (strain ATCC 51907 / DSM 11121 / KW20 / Rd).
